MAPR3, membrane-associated progesterone binding protein 3 (Arabidopsis thaliana)
============================================================

Lipid-related gene in the LIPID MAPS Proteome Database (LMP010613). Gene ID 824050. UniProt Q9M2Z4.

Synonyms: ARABIDOPSIS THALIANA MEMBRANE-ASSOCIATED PROGESTERONE BINDING PROTEIN 3; ATMAPR3; ATMP2; MAPR3; MEMBRANE STEROID BINDING PROTEIN 2; membrane-associated progesterone binding protein 3; MSBP2
Summary: putative progesterone-binding protein homolog (Atmp2) mRNA
Similarity: Belongs to the cytochrome b5 family. MAPR subfamily. {ECO:0000305}.
Similarity: Contains 1 cytochrome b5 heme-binding domain. {ECO:0000305}.
Subcellular Location: Cell membrane {ECO:0000250}.
GO function: heme binding (IEA); steroid binding (IEA)
GO component: chloroplast thylakoid membrane (IDA); endoplasmic reticulum (IDA); integral component of membrane (IEA); nucleus (IDA); plasma membrane (IEA)
Domains: Cytochrome b5-like heme/steroid binding domain